Guca2b (MGI:MGI:1270851)
Organism: Mus musculus
Type: Gene Ontology causal activity model

Annotated activities:
- Guca2b acts causally upstream of or within renal sodium ion absorption [mutant phenotype: PMID 14561709]
- Guca2b acts causally upstream of or within negative regulation of blood pressure [mutant phenotype: PMID 14561709]
- Guca2b acts causally upstream of or within body fluid secretion [mutant phenotype: PMID 14561709]